MNXR180752: digalactosyl-diacylglycerol galactohydrolase (18:1(9Z)/16:0)

Reaction: D-galactose + Monogalactosyldiacylglycerol (1-(9Z)-octadecenoyl,2-hexadecanoyl, 18:1(9Z)/16:0) = Digalactosyldiacylglycerol (1-(9Z)-octadecenoyl,2-hexadecanoyl, 18:1(9Z)/16:0) + H2O
Not balanced or not checked.
Compounds:
- D-galactose (MNXM1108176; chebi:4139), C6H12O6, charge 0, SMILES OC[C@H]1OC(O)[C@H](O)[C@@H](O)[C@H]1O
- Monogalactosyldiacylglycerol (1-(9Z)-octadecenoyl,2-hexadecanoyl, 18:1(9Z)/16:0) (MNXM146593; biggM:mgdg1819Z160)
- Digalactosyldiacylglycerol (1-(9Z)-octadecenoyl,2-hexadecanoyl, 18:1(9Z)/16:0) (MNXM146272; biggM:dgdg1819Z160)
- H2O (WATER; mnx:WATER), H2O, charge 0, SMILES [H]O[H]

The same reaction in each source database:
- ModelSEED rxn34898 (digalactosyl-diacylglycerol galactohydrolase (18:1(9Z)/16:0); R_DGDGGH1819Z160): H2O + Digalactosyldiacylglycerol (1-(9Z)-octadecenoyl,2-hexadecanoyl, 18:1(9Z)/16:0) = Galactose + Monogalactosyldiacylglycerol (1-(9Z)-octadecenoyl,2-hexadecanoyl, 18:1(9Z)/16:0)
